Relations of Homo sapiens HPN in Comparative Toxicogenomics Database, through Pathway Commons
Pathway Commons computed the links between genes from records about chemicals. Many just mean that two genes share a chemical or a treatment in the cited papers.

HPN has its expression controlled by PPARG [PMID 16197558].
HPN is affected by 1-[(4-chlorophenyl)-phenylmethyl]-4-methylpiperazine [PMID 15342952]; N-Nitrosopyrrolidine [PMID 32234424]; O-methyleugenol [PMID 32234424]; Resveratrol [PMID 23557933]; Rosiglitazone [PMID 25572481]; Selenium [PMID 19244175]; aflatoxin B1 [PMID 20106945, 27153756]; amiodarone [PMID 15342952, 17567588]; amitriptyline [PMID 15342952, 17175557, 17567588]; aristolochic acid A [PMID 33212167]; benzo[a]pyrene [PMID 20106945, 22300585, 27901495, 32234424]; bisphenol A [PMID 25181051, 30903817]; calcitriol [PMID 26485663]; chlorpromazine [PMID 15342952, 17175557]; ciglitazone [PMID 16197558]; cisplatin [PMID 27392435]; clomipramine [PMID 15342952]; clozapine [PMID 15342952]; copper(II) sulfate [PMID 19549813]; cyclosporin A [PMID 19224547, 20106945, 22147139, 25562108]; disodium selenite [PMID 18175754]; erythromycin A [PMID 17175557]; flecainide [PMID 17175557]; fluoxetine [PMID 15342952]; imipramine [PMID 15342952, 17567588].
HPN is affected by ketoconazole [PMID 15342952]; loratadine [PMID 15342952]; paracetamol [PMID 17175557]; pentamidine [PMID 15342952]; perhexiline [PMID 15342952, 17175557]; quercetin [PMID 21632981]; selenomethionine [PMID 17222674]; sertraline [PMID 15342952]; sodium arsenite [PMID 28589171, 29301061, 37682722]; sunitinib [PMID 31533062]; tamoxifen [PMID 15342952]; thioridazine [PMID 15342952]; valproic acid [PMID 25979313, 29154799]; zimeldine [PMID 15342952, 17175557].